Organism: Chloroflexus aurantiacus (strain ATCC 29366 / DSM 635 / J-10-fl)

Sub-pathway: L-tryptophan from chorismate
Step 2 of 5: Anthranilate phosphoribosyltransferase, gene trpD (Caur_1751), UniProt A9WCH7, EC 2.4.2.18
  N-(5-phospho-beta-D-ribosyl)anthranilate + diphosphate = 5-phospho-alpha-D-ribose 1-diphosphate + anthranilate [RHEA:11768]
  Cofactors: Mg(2+)
  Function: Catalyzes the transfer of the phosphoribosyl group of 5-phosphorylribose-1-pyrophosphate (PRPP) to anthranilate to yield N-(5'-phosphoribosyl)-anthranilate (PRA).
  Evidence for the pathway: by sequence model
Step 5 of 5: Tryptophan synthase alpha chain, gene trpA (Caur_0683), UniProt A9WFI5, EC 4.2.1.20
  (1S,2R)-1-C-(indol-3-yl)glycerol 3-phosphate + L-serine = D-glyceraldehyde 3-phosphate + L-tryptophan + H2O [RHEA:10532]
  Function: The alpha subunit is responsible for the aldol cleavage of indoleglycerol phosphate to indole and glyceraldehyde 3-phosphate.
  Evidence for the pathway: by sequence model

Pathway: L-tryptophan biosynthesis (amino-acid biosynthesis) in Chloroflexus aurantiacus (strain ATCC 29366 / DSM 635 / J-10-fl).
